# PPP1R3D
Organism: Homo sapiens
Identifier: O95685
Protein name: Protein phosphatase 1 regulatory subunit 3D

Regulation collected from pathway and interaction resources:
hsa-miR-4301 targets the mRNA of PPP1R3D [miRTarBase; PMID 34260071]
Binding partners, no direction known: EPM2A [HINT, Lit-BM-17; PMID 23624058, 30041081]; EPM2A [HINT, Lit-BM-17; PMID 23624058, 30041081]; FYN [DOMINO, SPIKE; PMID 17474147]; PPP1CA [HINT, IntAct, Lit-BM-17; PMID 22321011, 28330616, 33961781, 26186194]; PPP1CC [BioGRID, HINT, HPRD; PMID 9414128, 28330616]; YWHAG [HINT, IntAct, SPIKE; PMID 17353931, 33961781, 17145710]; YWHAZ [HINT, HuRI, IntAct, SPIKE; PMID 17353931, 32296183, 17145710]

Intercellular roles and location: intracellular